Target: SCGB2A1
Organism: Homo sapiens
Identifier: O75556
Protein name: Mammaglobin-B

Regulation collected from pathway and interaction resources:
1. NFIA (Nuclear factor 1 A-type) acts on SCGB2A1 [SPIKE; PMID 16020486]
2. DAND5 (DAN domain family member 5) regulates transcription of SCGB2A1 [PAZAR; PMID 16020486]
3. SP3 (Transcription factor Sp3) induces transcription of SCGB2A1 [DoRothEA-A, NFIRegulomeDB, PAZAR, DoRothEA confidence A; PMID 16020486]
4. hsa-miR-6516-5p targets the mRNA of SCGB2A1 [miRTarBase; PMID 31497231]

Intercellular roles and location: ecm, intracellular, ligand regulator, secreted